Reaction: H(+) [side 1] + ADP [side 1] + cyclosporin A metabolite M18 [side 2] + phosphate [side 1] = ATP [side 1] + cyclosporin A metabolite M18 [side 1] + H2O [side 1]
Mass and charge balanced. Transport between compartments.
Compounds:
- H(+) (MNXM1; mnx:PROTON), H, charge 1, SMILES [H+]
- ADP (MNXM40333; chebi:456216), C10H12N5O10P2, charge -3, SMILES NC1=NC=NC2=C1N=CN2[C@@H]1O[C@H](COP(=O)([O-])OP(=O)([O-])[O-])[C@@H](O)[C@H]1O
- cyclosporin A metabolite M18 (MNXM744611; chebi:140175), C62H111N11O13, charge 0, SMILES CC[C@@H]1NC(=O)[C@H]([C@@H]2OC(CCO)C[C@H]2C)N(C)C(=O)[C@H](C(C)C)N(C)C(=O)[C@H](CC(C)C)N(C)C(=O)[C@H](CC(C)C)N(C)C(=O)[C@@H](C)NC(=O)[C@H](C)NC(=O)[C@H](CC(C)C)N(C)C(=O)[C@H](C(C)C)NC(=O)[C@H](CC(C)C)N(C)C(=O)CN(C)C1=O
- phosphate (MNXM9; chebi:43474), HO4P, charge -2, SMILES [H]OP(=O)([O-])[O-]
- ATP (MNXM3; chebi:30616), C10H12N5O13P3, charge -4, SMILES NC1=NC=NC2=C1N=CN2[C@@H]1O[C@H](COP(=O)([O-])OP(=O)([O-])OP(=O)([O-])[O-])[C@@H](O)[C@H]1O
- H2O (WATER; mnx:WATER), H2O, charge 0, SMILES [H]O[H]

The same reaction in each source database:
- BiGG: ADP C10H12N5O10P2 [cytosol] + H+ [cytosol] + Phosphate [cytosol] + AM1c (cyclosporine) [extracellular] = ATP C10H12N5O13P3 [cytosol] + H2O H2O [cytosol] + AM1c (cyclosporine) [cytosol]
- VMH: Water [cytosol] + ATP [cytosol] + AM1c (cyclosporine) [cytosol] => h [cytosol] + ADP [cytosol] + hydrogenphosphate [cytosol] + AM1c (cyclosporine) [extracellular]

Names: Efflux of AM1c-cyclosporine into bile

Source identifiers: BiGG AM1CCSteb, VMH AM1CCSteb
MetaNetX MNXR154621
